Drug metabolism in Homo sapiens (part 1 of 4)
Subsystem of Recon3D, a genome-scale metabolic model of Homo sapiens, version 3.01. It holds 573 reactions and 55 genes.

reaction | equation | compartment | EC | gene rule | PMID
1HMDZGLUChc: uptake of 1-OH-midazolam-glucuronide into hepatocytes | 1'-OH-midazolam-glucuronide [extracellular space] <=> 1'-OH-midazolam-glucuronide [cytosol] | several | - | - | 17498391
1HMDGLUCitr | 1'-OH-midazolam-glucuronide [endoplasmic reticulum] <=> 1'-OH-midazolam-glucuronide [cytosol] | several | - | - | -
3HPVSTETCOAhcm: beta oxidation of 3-S-hydroxy-pravastatin-CoA to tatranor-CoA derivative in hepatocytes, mitochondria | 2 H2O + 2 NAD+ + 2 CoA + 2 FAD + 3'-S-hydroxy-pravastatin-CoA => Oxygen + 2 H+ + 2 NADH + 2 Acetyl Coenzyme A + 2 FADH2 + 3'-S-hydroxy-pravastatin-tetranor-CoA | mitochondrion | 1.3.99.-, 4.2.1.17, 1.1.1.211, 2.3.1.16 | ACADVL or HADHA or HADHB | 1680649
3HPVSTETCOAitm | 3'-S-hydroxy-pravastatin-tetranor-CoA [mitochondrion] <=> 3'-S-hydroxy-pravastatin-tetranor-CoA [cytosol] | several | - | - | -
3HPVSTETCOAitx | 3'-S-hydroxy-pravastatin-tetranor-CoA [peroxisome] <=> 3'-S-hydroxy-pravastatin-tetranor-CoA [cytosol] | several | - | - | -
3HPVSTEThc | H2O + 3'-S-hydroxy-pravastatin-tetranor-CoA => H+ + CoA + 3'-S-hydroxy-pravastatin-tetranor | cytosol | - | - | -
3HPVSTETteb: efflux of 3-S-hydroxy-pravastatin-tetranor into bile | H2O [cytosol] + ATP [cytosol] + 3'-S-hydroxy-pravastatin-tetranor [cytosol] => H+ [cytosol] + ADP [cytosol] + Orthophosphate [cytosol] + 3'-S-hydroxy-pravastatin-tetranor [extracellular space] | several | - | ABCC2 or ABCG2 or ABCB11 | 16714062, 17177112
3HPVSTETtev: exit of 3-S-hydroxy-pravastatin-tetranor into hepatic vein | 3'-S-hydroxy-pravastatin-tetranor [cytosol] <=> 3'-S-hydroxy-pravastatin-tetranor [extracellular space] | several | - | - | 1680649, 11192473, 9804052, 16714062, 18563955
3OHACMPtev: efflux of 3-OH-acetaminophen into hepatic vein | H2O [cytosol] + ATP [cytosol] + 3-hydroxy-acetaminophen [cytosol] => H+ [cytosol] + ADP [cytosol] + Orthophosphate [cytosol] + 3-hydroxy-acetaminophen [extracellular space] | several | - | - | 1026559, 11215692
56EPPVShc: oxidation of 3-alpha-iso-pravastatin to 5,6-epoxy-3-alpha-iso-pravastatin in hepatocytes | Oxygen + H+ + NADPH + 3-alpha-iso-pravastatin => H2O + NADP+ + 5,6-epoxy-3-alpha-iso-pravastatin | endoplasmic reticulum | 1.14.13.- | CYP3A4 | 9929499, 1680649, 9804052, 11192474
56EPPVSitr | 5,6-epoxy-3-alpha-iso-pravastatin [endoplasmic reticulum] <=> 5,6-epoxy-3-alpha-iso-pravastatin [cytosol] | several | - | - | -
56EPPVSteb: efflux of 5,6-epoxy-3-alpha-iso-pravastatin into bile | H2O [cytosol] + ATP [cytosol] + 5,6-epoxy-3-alpha-iso-pravastatin [cytosol] => H+ [cytosol] + ADP [cytosol] + Orthophosphate [cytosol] + 5,6-epoxy-3-alpha-iso-pravastatin [extracellular space] | several | - | ABCC2 or ABCG2 or ABCB11 | 16714062, 17177112
56EPPVStev: exit of 5,6-epoxy-3-alpha-iso-pravastatin into hepatic vein | 5,6-epoxy-3-alpha-iso-pravastatin [cytosol] <=> 5,6-epoxy-3-alpha-iso-pravastatin [extracellular space] | several | - | - | 1680649, 11192473, 9804052, 16714062, 18563955
5OHFVSGLUtev: exit of 5-hydroxy-fluvastatin-glucuronide into hepatic vein for excretion in urine | 5-hydroxy-fluvastatin-glucuronide [cytosol] <=> 5-hydroxy-fluvastatin-glucuronide [extracellular space] | several | - | - | 8104114, 11368292
6CSMVACIDhep: conversion of 6-beta-carboxy simvastatin lactone to acid form | H2O + 6'-beta-carboxy-simvastatin-lactone form => H+ + 6'-beta-carboxy-simvastatin-acid form | cytosol | 3.1.1.2 | PON3 | 1976071, 9321523
6CSMVACIDteb: efflux of 6-beta-carboxy-simvastatin-acid form into bile | H2O [cytosol] + ATP [cytosol] + 6'-beta-carboxy-simvastatin-acid form [cytosol] => H+ [cytosol] + ADP [cytosol] + Orthophosphate [cytosol] + 6'-beta-carboxy-simvastatin-acid form [extracellular space] | several | - | - | 19482594, 16321621, 15497697
6HLVSTthep: uptake of 6-beta-hydroxy-lovastatin by hepatocytes | 6'-beta-hydroxy-lovastatin lactone form [extracellular space] <=> 6'-beta-hydroxy-lovastatin lactone form [cytosol] | several | - | - | 16714062, 19785645
6HLVSTAChep: conversion of lactone form of 6-beta-hydroxy-lovastatin to acid form | H2O + 6'-beta-hydroxy-lovastatin lactone form => H+ + 6'-beta-hydroxy-lovastatin-acid form | cytosol | 3.1.1.2 | PON3 | 7905377
ISOLVSTAChep: acid catalyzed rearrangement of 6-beta-hydroxy-lovastatin-acid form | 6'-beta-hydroxy-lovastatin-acid form => 3'-hydroxy-iso-delta-4',5'-hydroxy acid form of lovastatin | cytosol | - | - | 7905377
ISOLVSTtbc: release of 3-hydroxy-iso-delta-4,5-hydroxy acid form of lovastatin into bile | H2O [cytosol] + ATP [cytosol] + 3'-hydroxy-iso-delta-4',5'-hydroxy acid form of lovastatin [cytosol] => H+ [cytosol] + ADP [cytosol] + Orthophosphate [cytosol] + 3'-hydroxy-iso-delta-4',5'-hydroxy acid form of lovastatin [extracellular space] | several | - | ABCB1 | -
6HLVSTACIDitr | 6'-beta-hydroxy-lovastatin-acid form [endoplasmic reticulum] <=> 6'-beta-hydroxy-lovastatin-acid form [cytosol] | several | - | - | -
6HLVSTitr | 6'-beta-hydroxy-lovastatin lactone form [endoplasmic reticulum] <=> 6'-beta-hydroxy-lovastatin lactone form [cytosol] | several | - | - | -
6HMSMVACIDhep: conversion of 6-beta-hydroxy-methyl simvastatin lactone to acid form | H2O + 6'-beta-hydroxy-methyl-simvastatin-lactone form => H+ + 6'-beta-hydroxy-methyl-simvastatin-acid form | cytosol | 3.1.1.2 | PON3 | 1976071, 9321523
6HMSMVACIDteb: efflux of 6-beta-hydroxy-methyl-simvastatin-acid into bile | H2O [cytosol] + ATP [cytosol] + 6'-beta-hydroxy-methyl-simvastatin-acid form [cytosol] => H+ [cytosol] + ADP [cytosol] + Orthophosphate [cytosol] + 6'-beta-hydroxy-methyl-simvastatin-acid form [extracellular space] | several | - | - | 19482594, 16321621, 15497697
6MELVSTthep: uptake of 6-exomethylene-lovastatin by hepatocytes | 6'-exomethylene-lovastatin lactone form [extracellular space] <=> 6'-exomethylene-lovastatin lactone form [cytosol] | several | - | - | 16714062, 19785645
6MELACAChep: conversion of lactone form of 6-exomethylene-lovastatin to acid form | H2O + 6'-exomethylene-lovastatin lactone form => H+ + 6'-exomethylene-lovastatin-acid form | cytosol | 3.1.1.2 | PON3 | 9929499, 15772423, 1929403
6MELVACtbc: release of 6-exomethylene-lovastatin-acid form into bile | H2O [cytosol] + ATP [cytosol] + 6'-exomethylene-lovastatin-acid form [cytosol] => H+ [cytosol] + ADP [cytosol] + Orthophosphate [cytosol] + 6'-exomethylene-lovastatin-acid form [extracellular space] | several | - | ABCB1 | -
6MELVACIDitr | 6'-exomethylene-lovastatin-acid form [endoplasmic reticulum] <=> 6'-exomethylene-lovastatin-acid form [cytosol] | several | - | - | -
6MELVSTitr | 6'-exomethylene-lovastatin lactone form [endoplasmic reticulum] <=> 6'-exomethylene-lovastatin lactone form [cytosol] | several | - | - | -
6OHFVSGLUtev: exit of 6-hydroxy-fluvastatin-glucuronide into hepatic vein for excretion in urine | 6-hydroxy-fluvastatin-glucuronide [cytosol] <=> 6-hydroxy-fluvastatin-glucuronide [extracellular space] | several | - | - | 8104114, 11368292
6OHFVSteb: efflux of 6-hydroxy-fluvastatin into bile for excretion into faeces | H2O [cytosol] + ATP [cytosol] + 6-hydroxy-fluvastatin [cytosol] => H+ [cytosol] + ADP [cytosol] + Orthophosphate [cytosol] + 6-hydroxy-fluvastatin [extracellular space] | several | - | - | 16046661, 16026004, 11368292
7HPVShc: oxidation of 3-alpha-iso-pravastatin to 7-hydroxy-3-alpha-iso-pravastatin in hepatocytes | Oxygen + H+ + NADPH + 3-alpha-iso-pravastatin => H2O + NADP+ + 7-hydroxy-3-alpha-iso-pravastatin | endoplasmic reticulum | 1.14.13.- | CYP3A4 | 9929499, 1680649, 9804052, 11192474
7HPVSitr | 7-hydroxy-3-alpha-iso-pravastatin [endoplasmic reticulum] <=> 7-hydroxy-3-alpha-iso-pravastatin [cytosol] | several | - | - | -
7HPVSteb: efflux of 7-hydroxy-3-alpha-iso-pravastatin into bile | H2O [cytosol] + ATP [cytosol] + 7-hydroxy-3-alpha-iso-pravastatin [cytosol] => H+ [cytosol] + ADP [cytosol] + Orthophosphate [cytosol] + 7-hydroxy-3-alpha-iso-pravastatin [extracellular space] | several | - | ABCC2 or ABCG2 or ABCB11 | 16714062, 17177112
7HPVStev: exit of 7-hydroxy-3-alpha-iso-pravastatin into hepatic vein | 7-hydroxy-3-alpha-iso-pravastatin [cytosol] <=> 7-hydroxy-3-alpha-iso-pravastatin [extracellular space] | several | - | - | 1680649, 11192473, 9804052, 16714062, 18563955
ALLOP2tu: uptake of allopurinol by the enterocytes | H+ [extracellular space] + allopurinol [extracellular space] => H+ [cytosol] + allopurinol [cytosol] | several | - | SLC28A3 | 17655371
ALLOPOXDhep: oxidation of allopurinol to oxypurinol in hepatocytes | H2O + Oxygen + allopurinol => Hydrogen Peroxide + oxypurinol | cytosol | 1.17.3.2, 1.2.3.1 | XDH or AOX1 | 17655371
OXYP1CONJ: conjugation of oxypurinol to oxypurinol-1-riboside | oxypurinol + udp-ribose => H+ + Uridine Diphosphate + oxypurinol-1-riboside | cytosol | - | - | 17655371
OXYPR1tehv: release of oxypurinol-1-riboside into hepatic vein | oxypurinol-1-riboside [cytosol] <=> oxypurinol-1-riboside [extracellular space] | several | - | - | 17655371
OXYP2CONJ: conjugation of oxypurinol to oxypurinol-7-riboside | oxypurinol + udp-ribose => H+ + Uridine Diphosphate + oxypurinol-7-riboside | cytosol | - | - | 17655371
OXYPR7tehv: release of oxypurinol-7-riboside into hepatic vein | oxypurinol-7-riboside [cytosol] <=> oxypurinol-7-riboside [extracellular space] | several | - | - | 17655371
OXYPthc: uptake of oxypurinol by hepatocytes | oxypurinol [extracellular space] <=> oxypurinol [cytosol] | several | - | SLC22A7 | 17655371
OXYPtepv: release of oxypurinol into portal blood | H+ [cytosol] + oxypurinol [cytosol] <=> H+ [extracellular space] + oxypurinol [extracellular space] | several | - | - | 17655371
ALLOPtepvb: uptake of allopurinol by the hepatocytes | allopurinol [extracellular space] <=> allopurinol [cytosol] | several | - | SLC22A7 | 17655371
ALLOP1tu: uptake of allopurinol by the enterocytes | Sodium [extracellular space] + allopurinol [extracellular space] => Sodium [cytosol] + allopurinol [cytosol] | several | - | SLC28A1 or SLC28A2 or SLC28A3 | 14625347, 17722647
AM1ACCStev: efflux of AM1Ac-cyclosporine into hepatic vein | AM1Ac (cyclosporine) [cytosol] <=> AM1Ac (cyclosporine) [extracellular space] | several | - | - | 1788988, 8361996, 8595701, 3276417, 9626758
AM1CGLCteb: efflux of AM1c-glucuronide into bile | H2O [cytosol] + ATP [cytosol] + AM1c-glucuronide (cyclosporine) [cytosol] => H+ [cytosol] + ADP [cytosol] + Orthophosphate [cytosol] + AM1c-glucuronide (cyclosporine) [extracellular space] | several | - | - | 8361996, 8595701, 3276417, 1788988, 9626758
CARBIBUP_SGLUthv: release of S-carboxy ibuprofen glucuronide into hepatic vein | S-carboxy ibuprofen glucuronide [cytosol] <=> S-carboxy ibuprofen glucuronide [extracellular space] | several | - | - | 9515184
DEOXFVStev: exit of deoxy-fluvastatin-dinor into hepatic vein for excretion in urine | deoxy-fluvastatin-dinor [cytosol] <=> deoxy-fluvastatin-dinor [extracellular space] | several | - | - | 8104114, 11368292
DESFVSteb: efflux of N-desisopropyl-fluvastatin into bile for excretion into faeces | H2O [cytosol] + ATP [cytosol] + N-desisopropyl-fluvastatin [cytosol] => H+ [cytosol] + ADP [cytosol] + Orthophosphate [cytosol] + N-desisopropyl-fluvastatin [extracellular space] | several | - | - | 16046661, 16026004, 11368292
EPOXTACteb: efflux of 31-O-Desmethyl,19-Hydroxy,37, 39-Epoxy-tacrolimus into bile | H2O [cytosol] + ATP [cytosol] + 31-O-Desmethyl,19-Hydroxy,37, 39-Epoxy-tacrolimus [cytosol] => H+ [cytosol] + ADP [cytosol] + Orthophosphate [cytosol] + 31-O-Desmethyl,19-Hydroxy,37, 39-Epoxy-tacrolimus [extracellular space] | several | - | - | 10348790, 17965516, 12190331, 7534100
EPOXTACtev: exit of 31-O-Desmethyl,19-Hydroxy,37, 39-Epoxy-tacrolimus into hepatic vein | 31-O-Desmethyl,19-Hydroxy,37, 39-Epoxy-tacrolimus [cytosol] => 31-O-Desmethyl,19-Hydroxy,37, 39-Epoxy-tacrolimus [extracellular space] | several | - | - | 10348790, 17965516, 12190331, 7534100
FVSTETGLUtev: exit of des-isopropyl-dihydro-fluvastatin-tetranor-glucuronide into hepatic vein for excretion in urine | des-isopropyl-dihydro-fluvastatin-tetranor-glucuronide [cytosol] <=> des-isopropyl-dihydro-fluvastatin-tetranor-glucuronide [extracellular space] | several | - | - | 8104114, 11368292
FVSTETtev: exit of des-isopropyl-dihydro-fluvastatin-tetranor into hepatic vein for excretion in urine | des-isopropyl-dihydro-fluvastatin-tetranor [cytosol] <=> des-isopropyl-dihydro-fluvastatin-tetranor [extracellular space] | several | - | - | 8104114, 11368292
GLC3MEACPtev: efflux of glucuronide-conjugate of 3-methoxy-acetaminophen into hepatic vein | H2O [cytosol] + ATP [cytosol] + glucuronide-conjugate of 3-methoxy-acetaminophen [cytosol] => H+ [cytosol] + ADP [cytosol] + Orthophosphate [cytosol] + glucuronide-conjugate of 3-methoxy-acetaminophen [extracellular space] | several | - | - | 1026559, 11215692
GTACMPtev: efflux of glucuronide-thiomethyl-acetaminophen conjugate into hepatic vein | H2O [cytosol] + ATP [cytosol] + glucuronide-thiomethyl-acetaminophen conjugate [cytosol] => H+ [cytosol] + ADP [cytosol] + Orthophosphate [cytosol] + glucuronide-thiomethyl-acetaminophen conjugate [extracellular space] | several | - | - | 1026559, 11215692
IBUP_Rtdhep: uptake of ibuprofen-R into hepatocytes | Urate [cytosol] + ibuprofen-R [extracellular space] <=> Urate [extracellular space] + ibuprofen-R [cytosol] | several | - | - | 9918568, 21389119, 10462545, 18309312, 12883891
IBUP_RASCL1hep: thioesterification of ibuprofen_R in hepatocytes | ATP + CoA + ibuprofen-R => AMP + Diphosphate + ibuprofen-CoA-R form | cytosol | 6.2.1.3 | ACSL1 | 10725307, 1859831, 8381432, 18988084
IBUP_Rshep: chiral conversion of R to S form of iburpofen in hepatocytes | ibuprofen-CoA-R form <=> ibuprofen-CoA-S form | cytosol | 5.1.99.4 | AMACR | 8381432, 19949916
IBUP_SACOT2: hydrolysis of ibuprofen-CoA in hepatocytes | H2O + ibuprofen-CoA-S form => H+ + CoA + ibuprofen-S | cytosol | 3.1.2.2, 3.1.2.27, 3.1.2.- | ACOT2 or ACOT4 or ACOT8 or ACOT11 | 9299485
IBUP_Stbc: biliary excretion of ibuprofen from hepatocytes | H2O [cytosol] + ATP [cytosol] + ibuprofen-S [cytosol] => H+ [cytosol] + ADP [cytosol] + Orthophosphate [cytosol] + ibuprofen-S [extracellular space] | several | - | - | 20032540, 2300543
IBUP_Stdhep: uptake of ibuprofen-S into hepatocytes | Urate [cytosol] + ibuprofen-S [extracellular space] <=> Urate [extracellular space] + ibuprofen-S [cytosol] | several | - | - | 9918568, 21389119, 10462545, 18309312, 12883891
IBUP_Stdu: passive diffusion of ibuprofen_S | ibuprofen-S [extracellular space] <=> ibuprofen-S [cytosol] | several | - | - | 20726987
IBUP_Sitr: IBUP Sitr | ibuprofen-S [cytosol] <=> ibuprofen-S [endoplasmic reticulum] | several | - | - | -
IBUPGT_HEP: glucuronidation of ibuprofen in hepatocytes | Uridine-5'-Diphosphate-Glucuronate + ibuprofen-S => Uridine Diphosphate + ibuprofen acyl glucuronide | endoplasmic reticulum | 2.4.1.17 | UGT1A3 or UGT1A9 or UGT2B7 | 21862693, 11154740, 10836148, 20926620
IBUPGLUCitr | ibuprofen acyl glucuronide [endoplasmic reticulum] <=> ibuprofen acyl glucuronide [cytosol] | several | - | - | -
IBUPGLUCtchep: uptake of ibuprofen acyl glucuronide into hepatocytes | ibuprofen acyl glucuronide [extracellular space] <=> ibuprofen acyl glucuronide [cytosol] | several | - | - | -
IBUPGLUCtpvb: release of iboprofen acyl glucuronides into the portal blood | H2O [cytosol] + ATP [cytosol] + ibuprofen acyl glucuronide [cytosol] => H+ [cytosol] + ADP [cytosol] + Orthophosphate [cytosol] + ibuprofen acyl glucuronide [extracellular space] | several | - | - | 19889793
IBUP_SCYP1hep: oxidation of S-ibuprofen to 1-hydroxy ibuprofen | Oxygen + H+ + NADPH + ibuprofen-S => H2O + NADP+ + 1-hydroxy S-ibuprofen | endoplasmic reticulum | 1.14.13.- | CYP2C9 | 12296989
1HIBUP_SGLUhep: glucuronidation of 1-hydroxy ibuprofen | Uridine-5'-Diphosphate-Glucuronate + 1-hydroxy S-ibuprofen => Uridine Diphosphate + 1-hydroxy S-ibuprofen-glucuronide | endoplasmic reticulum | 2.4.1.17 | UGT1A3 or UGT1A9 or UGT2B7 | 9515184
1HIBUPGLUitr | 1-hydroxy S-ibuprofen-glucuronide [endoplasmic reticulum] <=> 1-hydroxy S-ibuprofen-glucuronide [cytosol] | several | - | - | -
1HIBUPGLUC_Sthv: release of 1-hydroxy S-ibuprofen-glucuronide into hepatic vein | 1-hydroxy S-ibuprofen-glucuronide [cytosol] <=> 1-hydroxy S-ibuprofen-glucuronide [extracellular space] | several | - | - | 9515184
1HIBUP_Sitr: 1HIBUP Sitr | 1-hydroxy S-ibuprofen [endoplasmic reticulum] <=> 1-hydroxy S-ibuprofen [cytosol] | several | - | - | -
1HIBUP_Sthv: release of 1-hydroxy-ibuprofen into hepatic vein | 1-hydroxy S-ibuprofen [cytosol] <=> 1-hydroxy S-ibuprofen [extracellular space] | several | - | - | 9515184
IBUP_SCYP2hep: oxidation of S-ibuprofen to 2-hydroxy-ibuprofen in heaptocytes | Oxygen + H+ + NADPH + ibuprofen-S => H2O + NADP+ + 2-hydroxy-S-ibuprofen | endoplasmic reticulum | 1.14.13.-, 1.14.14.1 | CYP2C9 or CYP2C8 or CYP3A4 or CYP2C19 | 9296349, 12296989, 18787056
2HIBUP_SGLUhep: glucuronidation of S-2-hydroxy ibuprofen | Uridine-5'-Diphosphate-Glucuronate + 2-hydroxy-S-ibuprofen => Uridine Diphosphate + 2-hydroxy S-ibuprofen-glucuronide | endoplasmic reticulum | 2.4.1.17 | UGT1A3 or UGT1A9 or UGT2B7 | 9515184
2HIBUPGLUC_Sitr: 2HIBUPGLUC Sitr | 2-hydroxy S-ibuprofen-glucuronide [endoplasmic reticulum] <=> 2-hydroxy S-ibuprofen-glucuronide [cytosol] | several | - | - | -
2HIBUPGLUC_Sthv: release of 2-hydroxy S-ibuprofen-glucuronide into hepatic vein | 2-hydroxy S-ibuprofen-glucuronide [cytosol] <=> 2-hydroxy S-ibuprofen-glucuronide [extracellular space] | several | - | - | 9515184
2HIBUP_Sitr: 2HIBUP Sitr | 2-hydroxy-S-ibuprofen [endoplasmic reticulum] <=> 2-hydroxy-S-ibuprofen [cytosol] | several | - | - | -
2HIBUP_Sthv: release of S-2-hydroxy-ibuprofen into hepatic vein | 2-hydroxy-S-ibuprofen [cytosol] <=> 2-hydroxy-S-ibuprofen [extracellular space] | several | - | - | 9515184
IBUP_SCYP3hep: oxidation of S-ibuprofen to 3-hydroxy-ibuprofen in heaptocytes | Oxygen + H+ + NADPH + ibuprofen-S => H2O + NADP+ + 3-hydroxy S-ibuprofen | endoplasmic reticulum | 1.14.13.-, 1.14.14.1 | CYP2C9 or CYP2C8 or CYP3A4 or CYP2C19 | 9296349, 18787056
3HIBUP_SGLUhep: glucuronidation of S-3-hydroxy ibuprofen | Uridine-5'-Diphosphate-Glucuronate + 3-hydroxy S-ibuprofen => Uridine Diphosphate + 3-hydroxy S-ibuprofen-glucuronide | endoplasmic reticulum | 2.4.1.17 | UGT1A3 or UGT1A9 or UGT2B7 | 9515184
3HIBUPGLUC_Sitr: 3HIBUPGLUC Sitr | 3-hydroxy S-ibuprofen-glucuronide [endoplasmic reticulum] <=> 3-hydroxy S-ibuprofen-glucuronide [cytosol] | several | - | - | -
3HIBUPGLUC_Sthv: release of 3-hydroxy S-ibuprofen-glucuronide into hepatic vein | 3-hydroxy S-ibuprofen-glucuronide [cytosol] <=> 3-hydroxy S-ibuprofen-glucuronide [extracellular space] | several | - | - | 9515184
3HIBUP_Sitr: 3HIBUP Sitr | 3-hydroxy S-ibuprofen [endoplasmic reticulum] <=> 3-hydroxy S-ibuprofen [cytosol] | several | - | - | -
3HIBUP_Sthv: release of S-3-hydroxy-ibuprofen into hepatic vein | 3-hydroxy S-ibuprofen [cytosol] <=> 3-hydroxy S-ibuprofen [extracellular space] | several | - | - | 9515184
IBUP_SCYPCARhep: oxidation of S-3-hydroxy ibuprofen to S-carboxy ibuprofen | Oxygen + 3-hydroxy S-ibuprofen => H2O + H+ + S-carboxy ibuprofen | cytosol | 1.14.13.- | CYP2C9 | 9515184, 12296989, 9296349
CARIBUP_Sthv: release of S-carboxy ibuprofen into hepatic vein | S-carboxy ibuprofen [cytosol] <=> S-carboxy ibuprofen [extracellular space] | several | - | - | 9515184
CARIBUP_Sitr: CARIBUP Sitr | S-carboxy ibuprofen [cytosol] <=> S-carboxy ibuprofen [endoplasmic reticulum] | several | - | - | -
CARIBUP_SGLUhep: glucuronidation of S-carboxy ibuprofen | Uridine-5'-Diphosphate-Glucuronate + S-carboxy ibuprofen => Uridine Diphosphate + S-carboxy ibuprofen glucuronide | endoplasmic reticulum | 2.4.1.17 | UGT1A3 or UGT1A9 or UGT2B7 | 9515184
CARIBUPGLU_Sitr: CARIBUPGLU Sitr | S-carboxy ibuprofen glucuronide [cytosol] <=> S-carboxy ibuprofen glucuronide [endoplasmic reticulum] | several | - | - | -
IBUP_SCONJhep: taurine conjugation of S-ibuprofen | Taurine + ibuprofen-CoA-S form => H+ + CoA + taurine conjugate of S-ibuprofen | cytosol | - | - | -
TAURIBUP_Sthv: release of taurine conjugate of S-ibuprofen into hepatic vein | taurine conjugate of S-ibuprofen [cytosol] <=> taurine conjugate of S-ibuprofen [extracellular space] | several | - | - | 9515184
IBUP_Rtdu: passive diffusion of ibuprofen_R | ibuprofen-R [extracellular space] <=> ibuprofen-R [cytosol] | several | - | - | 20726987, 10688277
IBUP_Ritr: IBUP Ritr | ibuprofen-R [cytosol] <=> ibuprofen-R [endoplasmic reticulum] | several | - | - | -
IBUP_RCYP2hep: oxidation of R-ibuprofen to 2-hydroxy-ibuprofen in heaptocytes | Oxygen + H+ + NADPH + ibuprofen-R => H2O + NADP+ + 2-hydroxy-R-ibuprofen | endoplasmic reticulum | 1.14.13.-, 1.14.14.1 | CYP2C9 or CYP2C8 or CYP3A4 or CYP2C19 | 9296349, 18787056
2HIBUP_Ritr: 2HIBUP Ritr | 2-hydroxy-R-ibuprofen [endoplasmic reticulum] <=> 2-hydroxy-R-ibuprofen [cytosol] | several | - | - | -
2HIBUP_Rthv: release of R-2-hydroxy-ibuprofen into hepatic vein | 2-hydroxy-R-ibuprofen [cytosol] <=> 2-hydroxy-R-ibuprofen [extracellular space] | several | - | - | 9515184
IBUP_RCYP3hep: oxidation of R-ibuprofen to 3-hydroxy-ibuprofen in heaptocytes | Oxygen + H+ + NADPH + ibuprofen-R => H2O + NADP+ + 3-hydroxy R-ibuprofen | endoplasmic reticulum | 1.14.13.-, 1.14.14.1 | CYP2C9 or CYP2C8 or CYP3A4 or CYP2C19 | 9296349, 18787056
3HIBUP_Ritr: 3HIBUP Ritr | 3-hydroxy R-ibuprofen [endoplasmic reticulum] <=> 3-hydroxy R-ibuprofen [cytosol] | several | - | - | -
3HIBUP_Rthv: release of R-3-hydroxy-ibuprofen into hepatic vein | 3-hydroxy R-ibuprofen [cytosol] <=> 3-hydroxy R-ibuprofen [extracellular space] | several | - | - | 9515184
IBUP_RCYPCARhep: oxidation of R-3-hydroxy ibuprofen to R-carboxy ibuprofen | Oxygen + 3-hydroxy R-ibuprofen => H2O + H+ + R-carboxy ibuprofen | cytosol | 1.14.13.- | CYP2C9 | 9515184, 12296989, 9296349
CARIBUP_Rthv: release of R-carboxy ibuprofen into hepatic vein | R-carboxy ibuprofen [cytosol] <=> R-carboxy ibuprofen [extracellular space] | several | - | - | 9515184
LST4EXPTDhc: uptake of Losartan-E3174 into hepatocytes via diffusion | Losartan-E3174/ losartan-M6 [extracellular space] <=> Losartan-E3174/ losartan-M6 [cytosol] | several | - | - | 16029066
LST4EXPthc: uptake of Losartan-E3174 into hepatocytes | Chloride [cytosol] + Losartan-E3174/ losartan-M6 [extracellular space] <=> Chloride [extracellular space] + Losartan-E3174/ losartan-M6 [cytosol] | several | - | - | 12024214
LSTNM7thc: uptake of Losartan-N2-glucuronide / Losartan-M7 into hepatocytes | Chloride [cytosol] + Losartan-N2-glucuronide / Losartan-M7 [extracellular space] <=> Chloride [extracellular space] + Losartan-N2-glucuronide / Losartan-M7 [cytosol] | several | - | - | 12024214
LSTNRATt: uptake of losartan via antiport into enterocytes | Chloride [cytosol] + Losartan [extracellular space] <=> Chloride [extracellular space] + Losartan [cytosol] | several | - | - | 12024214
TMDM1OATt: efflux of Torasemide-M1 into hepatic vein | Chloride [extracellular space] + Torasemide-M1 [cytosol] <=> Chloride [cytosol] + Torasemide-M1 [extracellular space] | several | - | - | 9474471, 16934049, 10919840
TMDM3OATt: efflux of Torasemide-M3 into hepatic vein | Chloride [extracellular space] + Torasemide-M3 [cytosol] <=> Chloride [cytosol] + Torasemide-M3 [extracellular space] | several | - | - | 9474471, 16934049, 10919840
TMDM5OATt: efflux of Torasemide-M5 into hepatic vein | Chloride [extracellular space] + Torasemide-M5 [cytosol] <=> Chloride [cytosol] + Torasemide-M5 [extracellular space] | several | - | - | 9474471, 16934049, 10919840
TMDOATtev: efflux of Torasemide into hepatic vein | Chloride [extracellular space] + Torasemide [cytosol] <=> Chloride [cytosol] + Torasemide [extracellular space] | several | - | - | 9474471, 16934049, 10919840
TMDOATPtsc: uptake of torasemide into enterocytes via antiport | Bicarbonate [cytosol] + Torasemide [extracellular space] <=> Bicarbonate [extracellular space] + Torasemide [cytosol] | several | - | - | -
2HATVACIDthc: uptake of 2-hydroxy-atorvastatin-acid into hepatocytes | Bicarbonate [cytosol] + 2-hydroxy-atorvastatin-acid / ortho-hydroxy-atorvastatin acid [extracellular space] <=> Bicarbonate [extracellular space] + 2-hydroxy-atorvastatin-acid / ortho-hydroxy-atorvastatin acid [cytosol] | several | - | SLCO1B1 or SLCO2B1 | 21942630
2HATVLAChc: conversion of 2-hydroxy-atorvastatin-acid to its lactone form in hepatocytes | ATP + 2-hydroxy-atorvastatin-acid / ortho-hydroxy-atorvastatin acid => AMP + Diphosphate + 2-hydroxy-atorvastatin-lactone / ortho-hydroxy-atorvastatin lactone | cytosol | - | - | 11038166, 14531725, 11950779
2HATVACIDhc: conversion of 2-hydroxy-atorvastatin-lactone to its acid form in hepatocytes | H2O + 2-hydroxy-atorvastatin-lactone / ortho-hydroxy-atorvastatin lactone => H+ + 2-hydroxy-atorvastatin-acid / ortho-hydroxy-atorvastatin acid | cytosol | 3.1.1.2 | PON3 | 11038166, 14531725, 11950779
2HATVACIDteb: efflux of 2-hydroxy-atorvastatin-acid into bile | H2O [cytosol] + ATP [cytosol] + 2-hydroxy-atorvastatin-acid / ortho-hydroxy-atorvastatin acid [cytosol] => H+ [cytosol] + ADP [cytosol] + Orthophosphate [cytosol] + 2-hydroxy-atorvastatin-acid / ortho-hydroxy-atorvastatin acid [extracellular space] | several | - | ABCC2 or ABCB1 | 17470524, 16258024
2HATVACIDtep: efflux of 2-hydroxy-atorvastatin-acid into portal blood | 2-hydroxy-atorvastatin-acid / ortho-hydroxy-atorvastatin acid [cytosol] <=> 2-hydroxy-atorvastatin-acid / ortho-hydroxy-atorvastatin acid [extracellular space] | several | - | - | 14531725, 9804052, 12036392, 18720283
2HATVACIDitr | 2-hydroxy-atorvastatin-acid / ortho-hydroxy-atorvastatin acid [endoplasmic reticulum] <=> 2-hydroxy-atorvastatin-acid / ortho-hydroxy-atorvastatin acid [cytosol] | several | - | - | -
2HATVLACteb: efflux of 2-hydroxy-atorvastatin-lactone into bile | H2O [cytosol] + ATP [cytosol] + 2-hydroxy-atorvastatin-lactone / ortho-hydroxy-atorvastatin lactone [cytosol] => H+ [cytosol] + ADP [cytosol] + Orthophosphate [cytosol] + 2-hydroxy-atorvastatin-lactone / ortho-hydroxy-atorvastatin lactone [extracellular space] | several | - | ABCC2 or ABCB1 | 17470524, 16258024
2HATVLACtep: efflux of 2-hydroxy-atorvastatin-lactone into portal blood | 2-hydroxy-atorvastatin-lactone / ortho-hydroxy-atorvastatin lactone [cytosol] <=> 2-hydroxy-atorvastatin-lactone / ortho-hydroxy-atorvastatin lactone [extracellular space] | several | - | - | 14531725, 9804052, 12036392, 18720283
2HATVLACthc: uptake of 2-hydroxy-atorvastatin-lactone into hepatocytes | Bicarbonate [cytosol] + 2-hydroxy-atorvastatin-lactone / ortho-hydroxy-atorvastatin lactone [extracellular space] <=> Bicarbonate [extracellular space] + 2-hydroxy-atorvastatin-lactone / ortho-hydroxy-atorvastatin lactone [cytosol] | several | - | SLCO1B1 or SLCO2B1 | 21942630
35DHPVSthc: uptake of 3-alpha-5-beta-dihydroxy pravastatin by hepatocytes | Bicarbonate [cytosol] + 3'-alpha,5'beta-dihydroxy-pravastatin / 3'-alpha5'beta6'beta-trihydroxy pravastatin [extracellular space] <=> Bicarbonate [extracellular space] + 3'-alpha,5'beta-dihydroxy-pravastatin / 3'-alpha5'beta6'beta-trihydroxy pravastatin [cytosol] | several | - | SLCO1B1 or SLCO2B1 | 17177112
35DHPVStep: 3-alpha-5-beta-dihydroxy pravastatin exit into portal blood | 3'-alpha,5'beta-dihydroxy-pravastatin / 3'-alpha5'beta6'beta-trihydroxy pravastatin [cytosol] <=> 3'-alpha,5'beta-dihydroxy-pravastatin / 3'-alpha5'beta6'beta-trihydroxy pravastatin [extracellular space] | several | - | - | 11192473
35DHPVSitr | 3'-alpha,5'beta-dihydroxy-pravastatin / 3'-alpha5'beta6'beta-trihydroxy pravastatin [endoplasmic reticulum] <=> 3'-alpha,5'beta-dihydroxy-pravastatin / 3'-alpha5'beta6'beta-trihydroxy pravastatin [cytosol] | several | - | - | -
3HPVSthc: uptake of 3-hydroxy pravastatin by hepatocytes | Bicarbonate [cytosol] + 3'-S-hydroxy-pravastatin [extracellular space] <=> Bicarbonate [extracellular space] + 3'-S-hydroxy-pravastatin [cytosol] | several | - | SLCO1B1 or SLCO2B1 | 17177112
3HPVSteb: efflux of 3-S-hydroxy-pravastatin into bile | H2O [cytosol] + ATP [cytosol] + 3'-S-hydroxy-pravastatin [cytosol] => H+ [cytosol] + ADP [cytosol] + Orthophosphate [cytosol] + 3'-S-hydroxy-pravastatin [extracellular space] | several | - | ABCC2 or ABCG2 or ABCB11 | 16714062, 17177112
3HPVStep: 3-hydroxy pravastatin exit into portal blood | 3'-S-hydroxy-pravastatin [cytosol] <=> 3'-S-hydroxy-pravastatin [extracellular space] | several | - | - | 11192473
3HPVSitr | 3'-S-hydroxy-pravastatin [endoplasmic reticulum] <=> 3'-S-hydroxy-pravastatin [cytosol] | several | - | - | -
3HPVSCOAhc | ATP + CoA + 3'-S-hydroxy-pravastatin => AMP + Diphosphate + 3'-S-hydroxy-pravastatin-CoA | cytosol | - | - | -
3HPVSCOAitm | 3'-S-hydroxy-pravastatin-CoA [mitochondrion] <=> 3'-S-hydroxy-pravastatin-CoA [cytosol] | several | - | - | -
3HPVSCOAitx | 3'-S-hydroxy-pravastatin-CoA [cytosol] <=> 3'-S-hydroxy-pravastatin-CoA [peroxisome] | several | - | - | -
3HPVSTETCOAhcx: beta oxidation of 3-S-hydroxy-pravastatin-CoA to tetranor-CoA in hepatocytes, peroxisomes | 2 NAD+ + 2 CoA + Oxygen + 2 H2O + 3'-S-hydroxy-pravastatin-CoA => 2 H+ + 2 NADH + 2 Acetyl Coenzyme A + 2 Hydrogen Peroxide + 3'-S-hydroxy-pravastatin-tetranor-CoA | peroxisome | 1.3.3.6, 4.2.1.17, 1.1.1.35, 2.3.1.16 | ACOX1 or EHHADH or HSD17B4 or ACAA1 | 1680649
3ISPVSthc: uptake of 3-alpha-iso-pravastatin by hepatocytes | Bicarbonate [cytosol] + 3-alpha-iso-pravastatin [extracellular space] <=> Bicarbonate [extracellular space] + 3-alpha-iso-pravastatin [cytosol] | several | - | SLCO1B1 or SLCO2B1 | 17177112
3ISPVSteb: efflux of 3-alpha-iso-pravastatin into bile | H2O [cytosol] + ATP [cytosol] + 3-alpha-iso-pravastatin [cytosol] => H+ [cytosol] + ADP [cytosol] + Orthophosphate [cytosol] + 3-alpha-iso-pravastatin [extracellular space] | several | - | ABCC2 or ABCG2 or ABCB11 | 16714062, 17177112
3ISPVStep: 3-alpha-iso-pravastatin exit into portal blood | 3-alpha-iso-pravastatin [cytosol] <=> 3-alpha-iso-pravastatin [extracellular space] | several | - | - | 11192473
3ISPVSitr | 3-alpha-iso-pravastatin [endoplasmic reticulum] <=> 3-alpha-iso-pravastatin [cytosol] | several | - | - | -
4HATVACIDthc: uptake of 4-hydroxy-atorvastatin-acid into hepatocytes | Bicarbonate [cytosol] + 4-hydroxy-atorvastatin-acid / para-hydroxy-atorvastatin acid [extracellular space] <=> Bicarbonate [extracellular space] + 4-hydroxy-atorvastatin-acid / para-hydroxy-atorvastatin acid [cytosol] | several | - | SLCO1B1 or SLCO2B1 | 21942630
4HATVACIDteb: efflux of 4-hydroxy-atorvastatin-acid into bile | H2O [cytosol] + ATP [cytosol] + 4-hydroxy-atorvastatin-acid / para-hydroxy-atorvastatin acid [cytosol] => H+ [cytosol] + ADP [cytosol] + Orthophosphate [cytosol] + 4-hydroxy-atorvastatin-acid / para-hydroxy-atorvastatin acid [extracellular space] | several | - | ABCC2 or ABCB1 | 17470524, 16258024
4HATVACIDtep: efflux of 4-hydroxy-atorvastatin-acid into portal blood | 4-hydroxy-atorvastatin-acid / para-hydroxy-atorvastatin acid [cytosol] <=> 4-hydroxy-atorvastatin-acid / para-hydroxy-atorvastatin acid [extracellular space] | several | - | - | 14531725, 9804052, 12036392, 18720283